An enzyme

Reaction
RH + [reduced NADPH---hemoprotein reductase] + O2 = ROH + [oxidized NADPH---hemoprotein reductase] + H2O

Reactions in KEGG
Caffeine + NADPH + Oxygen + H+ <=> 1,7-Dimethylxanthine + NADP+ + Formaldehyde + H2O (R07939)
Trichloroethene + NADPH + Oxygen + H+ <=> TCE epoxide + NADP+ + H2O (R07098)
Morphine + [Oxidized NADPH---hemoprotein reductase] + Formaldehyde + H2O <=> Codeine + [Reduced NADPH---hemoprotein reductase] + Oxygen (R03697)
Parathion + [Reduced NADPH---hemoprotein reductase] + Oxygen <=> Paraoxon + [Oxidized NADPH---hemoprotein reductase] + Sulfur + H2O (R05259)
Naphthalene + NADPH + Oxygen + H+ <=> (1R,2S)-Naphthalene 1,2-oxide + NADP+ + H2O (R07000)
Naphthalene + NADPH + Oxygen + H+ <=> (1S,2R)-Naphthalene 1,2-oxide + NADP+ + H2O (R07001)
1-Nitronaphthalene + NADPH + Oxygen + H+ <=> 1-Nitronaphthalene-7,8-oxide + NADP+ + H2O (R07021)
1-Nitronaphthalene + NADPH + Oxygen + H+ <=> 1-Nitronaphthalene-5,6-oxide + NADP+ + H2O (R07022)
15(S)-HPETE <=> 15H-11,12-EETA (R07042)
15(S)-HPETE <=> 11H-14,15-EETA (R07043)
15H-11,12-EETA + H2O <=> 11,12,15-THETA (R07044)
11H-14,15-EETA + H2O <=> 11,14,15-THETA (R07045)
Arachidonate + [Reduced NADPH---hemoprotein reductase] + Oxygen <=> 19(S)-HETE + [Oxidized NADPH---hemoprotein reductase] + H2O (R07046)
Arachidonate + Oxygen + NADPH + H+ <=> 14,15-EET + NADP+ + H2O (R07048)
Arachidonate + Oxygen + NADPH + H+ <=> 11,12-EET + NADP+ + H2O (R07050)
Arachidonate + Oxygen + NADPH + H+ <=> 8,9-EET + NADP+ + H2O (R07051)
Arachidonate + Oxygen + NADPH + H+ <=> 5,6-EET + NADP+ + H2O (R07052)
Arachidonate + Oxygen + NADPH + H+ <=> 16(R)-HETE + NADP+ + H2O (R07054)
Linoleate + Oxygen + NADPH + H+ <=> 9(10)-EpOME + NADP+ + H2O (R07055)
Linoleate + Oxygen + NADPH + H+ <=> 12(13)-EpOME + NADP+ + H2O (R07056)
Benzo[a]pyrene + NADPH + Oxygen + H+ <=> Benzo[a]pyrene-9,10-oxide + NADP+ + H2O (R07079)
Benzo[a]pyrene + NADPH + Oxygen + H+ <=> Benzo[a]pyrene-7,8-oxide + NADP+ + H2O (R07080)
Benzo[a]pyrene + NADPH + Oxygen + H+ <=> Benzo[a]pyrene-4,5-oxide + NADP+ + H2O (R07081)
Benzo[a]pyrene-7,8-dihydrodiol + NADPH + Oxygen + H+ <=> Benzo[a]pyrene-7,8-dihydrodiol-9,10-oxide + NADP+ + H2O (R07085)
9-Hydroxybenzo[a]pyrene + NADPH + Oxygen + H+ <=> 9-Hydroxybenzo[a]pyrene-4,5-oxide + NADP+ + H2O (R07087)
Trichloroethene + NADPH + Oxygen + H+ <=> Chloral + NADP+ + H2O (R07099)
1,7-Dimethylxanthine <=> 1-Methylxanthine (R07943)
1,7-Dimethylxanthine <=> 1,7-Dimethyluric acid (R07945)
Morphine + [Reduced NADPH---hemoprotein reductase] + Oxygen <=> Normorphine + Formaldehyde + [Oxidized NADPH---hemoprotein reductase] + H2O (R08265)
Tamoxifen + NADPH + Oxygen + H+ <=> Hydroxytamoxifen + NADP+ + H2O (R08267)
N-Desmethyltamoxifen + NADPH + Oxygen + H+ <=> Endoxifen + NADP+ + H2O (R08270)
Ifosfamide <=> Dechloroethylcyclophosphamide + Chloroacetaldehyde (R08286)
Ifosfamide <=> 2-Dechloroethylifosfamide + Chloroacetaldehyde (R08287)
Lidocaine <=> Monoethylglycinexylidide (R08293)
Lidocaine + NADPH + Oxygen + H+ <=> 3-Hydroxylidocaine + NADP+ + H2O (R08294)
Carbamazepine + NADPH + H+ + Oxygen <=> Carbamazepine-10,11-epoxide + NADP+ + H2O (R08312)
Citalopram <=> Demethylcitalopram (R08343)
Citalopram <=> Citalopram N-oxide (R08344)
Demethylcitalopram <=> Didemethylcitalopram (R08345)
Retinoate + [Reduced NADPH---hemoprotein reductase] + Oxygen <=> all-trans-18-Hydroxyretinoic acid + [Oxidized NADPH---hemoprotein reductase] + H2O (R08390)
Retinoate + NADPH + H+ + Oxygen <=> all-trans-5,6-Epoxyretinoic acid + NADP+ + H2O (R08391)
Retinoate + [Reduced NADPH---hemoprotein reductase] + Oxygen <=> all-trans-4-Hydroxyretinoic acid + [Oxidized NADPH---hemoprotein reductase] + H2O (R08392)
Aflatoxin B1 + Oxygen + NADPH + H+ <=> Aflatoxin Q1 + H2O + NADP+ (R09404)
Aflatoxin B1 + Oxygen + NADPH + H+ <=> Aflatoxin M1 + H2O + NADP+ (R09405)
Aflatoxin M1 + Oxygen + NADPH + H+ <=> Aflatoxin-M1-8,9-epoxide + H2O + NADP+ (R09406)
Aflatoxin B1 + Oxygen + NADPH + H+ <=> Aflatoxin B1-endo-8,9-epoxide + H2O + NADP+ (R09407)
Aflatoxin B1 + Oxygen + NADPH + H+ <=> Aflatoxin B1-exo-8,9-epoxide + H2O + NADP+ (R09408)
7,12-Dimethylbenz[a]anthracene + Oxygen + NADPH + H+ <=> 1a,11b-Dihydro-4,9-dimethylbenz[a]anthra[3,4-b]oxirene + H2O + NADP+ (R09416)
trans-3,4-Dihydro-3,4-dihydroxy-7,12-dimethylbenz[a]anthracene + Oxygen + NADPH + H+ <=> (1aalpha,2beta,3alpha,11calpha)-1a,2,3,11c-Tetrahydro-6,11-dimethylbenzo[6,7]phenanthro[3,4-b]oxirene-2,3-diol + H2O + NADP+ (R09418)
4-(N-Nitrosomethylamino)-1-(3-pyridyl)-1-butanone + Oxygen + NADPH + H+ <=> 4-[(Hydroxymethyl)nitrosoamino]-1-(3-pyridinyl)-1-butanone + H2O + NADP+ (R09421)
4-(N-Nitrosomethylamino)-1-(3-pyridyl)-1-butanone + Oxygen + NADPH + H+ <=> 4-Hydroxy-4-(methylnitrosoamino)-1-(3-pyridinyl)-1-butanone + H2O + NADP+ (R09423)
4-(Methylnitrosamino)-1-(3-pyridyl)-1-butanol + Oxygen + NADPH + H+ <=> 1-(Methylnitrosoamino)-4-(3-pyridinyl)-1,4-butanediol + H2O + NADP+ (R09424)
4-(Methylnitrosamino)-1-(3-pyridyl)-1-butanol + Oxygen + NADPH + H+ <=> alpha-[3-[(Hydroxymethyl)nitrosoamino]propyl]-3-pyridinemethanol + H2O + NADP+ (R09425)
7,12-Dimethylbenz[a]anthracene + Oxygen + NADPH + H+ <=> 7,12-Dimethylbenz[a]anthracene 5,6-oxide + H2O + NADP+ (R09442)
Androstenedione + [Reduced NADPH---hemoprotein reductase] + Oxygen <=> 7alpha-Hydroxyandrost-4-ene-3,17-dione + [Oxidized NADPH---hemoprotein reductase] + H2O (R01842)
Estrone + H+ + Oxygen + NADH <=> 2-Hydroxyestrone + NAD+ + H2O (R02354)
Estrone + H+ + Oxygen + NADPH <=> 2-Hydroxyestrone + NADP+ + H2O (R02355)
Estrone + H+ + Oxygen + NADPH <=> 16alpha-Hydroxyestrone + NADP+ + H2O (R02356)
Testosterone + [Reduced NADPH---hemoprotein reductase] + Oxygen <=> 7alpha-Hydroxytestosterone + [Oxidized NADPH---hemoprotein reductase] + H2O (R02503)
Estradiol-17beta + H+ + Oxygen + NADH <=> 2-Hydroxyestradiol + NAD+ + H2O (R03088)
Estradiol-17beta + H+ + Oxygen + NADPH <=> Estriol + NADP+ + H2O (R03089)
Estradiol-17beta + H+ + Oxygen + NADPH <=> 2-Hydroxyestradiol + NADP+ + H2O (R03090)
Dehydroepiandrosterone + H+ + Oxygen + NADPH <=> 16alpha-Hydroxydehydroepiandrosterone + NADP+ + H2O (R03408)
Melatonin + [Reduced NADPH---hemoprotein reductase] + Oxygen <=> 6-Hydroxymelatonin + [Oxidized NADPH---hemoprotein reductase] + H2O (R03629)
[Reduced NADPH---hemoprotein reductase] + Fatty acid + Oxygen <=> alpha-Hydroxy fatty acid + [Oxidized NADPH---hemoprotein reductase] + H2O (R04121)
[Reduced NADPH---hemoprotein reductase] + Alkane + Oxygen <=> [Oxidized NADPH---hemoprotein reductase] + ROH + H2O (R04122)

Substrates
RH; [reduced NADPH---hemoprotein reductase]; O2

Products
ROH; [oxidized NADPH---hemoprotein reductase]; H2O

Pathways
Fatty acid degradation (map00071)
Steroid hormone biosynthesis (map00140)
Caffeine metabolism (map00232)
Tryptophan metabolism (map00380)
Arachidonic acid metabolism (map00590)
Linoleic acid metabolism (map00591)
Aminobenzoate degradation (map00627)
Retinol metabolism (map00830)
Metabolism of xenobiotics by cytochrome P450 (map00980)
Drug metabolism - cytochrome P450 (map00982)
Metabolic pathways (map01100)
Biosynthesis of secondary metabolites (map01110)
Microbial metabolism in diverse environments (map01120)

Name of this enzyme: unspecific monooxygenase
EC 1.14.14.1
Class: Oxidoreductases > Acting on paired donors, with incorporation or reduction of molecular oxygen > With reduced flavin or flavoprotein as one donor, and incorporation of one atom of oxygen into the other donor
Systematic name: substrate,NADPH---hemoprotein reductase:oxygen oxidoreductase (RH-hydroxylating or -epoxidizing)
Also called: microsomal monooxygenase; xenobiotic monooxygenase; aryl-4-monooxygenase; aryl hydrocarbon hydroxylase; microsomal P-450; flavoprotein-linked monooxygenase; flavoprotein monooxygenase; substrate,reduced-flavoprotein:oxygen oxidoreductase (RH-hydroxylating or -epoxidizing)

Comment
A group of P-450 heme-thiolate proteins, acting on a wide range of substrates including many xenobiotics, steroids, fatty acids, vitamins and prostaglandins; reactions catalysed include hydroxylation, epoxidation, N-oxidation, sulfooxidation, N-, S- and O-dealkylations, desulfation, deamination, and reduction of azo, nitro and N-oxide groups. Together with EC 1.6.2.4, NADPH---hemoprotein reductase, it forms a system in which two reducing equivalents are supplied by NADPH. Some of the reactions attributed to EC 1.14.15.3, alkane 1-monooxygenase, belong here.

Orthologs
cytochrome P450 family 2 subfamily F (CYP2F, K07416): human CYP2F1
cytochrome P450 family 2 subfamily C8 (CYP2C8, K17718): human CYP2C8
cytochrome P450 family 4 subfamily F12 (CYP4F12, K17730): human CYP4F12
cytochrome P450 family 2 subfamily D (CYP2D, K07414): human CYP2D6
cytochrome P450 family 3 subfamily A43 (CYP3A43, K17692): human CYP3A43
cytochrome P450 family 2 subfamily B (CYP2B, K07412): human CYP2B6
cytochrome P450 family 4 subfamily X (CYP4X, K07428): human CYP4X1
cytochrome P450 / NADPH-cytochrome P450 reductase (cypD_E, CYP102A, K14338)
cytochrome P450 family 3 subfamily A7 (CYP3A7, K17691): human CYP3A7-CYP3A51P, CYP3A7
cytochrome P450 family 3 subfamily A (CYP3A, K07424): human CYP3A7, CYP3A4, CYP3A5, CYP3A43
cytochrome P450 family 3 subfamily A5 (CYP3A5, K17690): human CYP3A5
cytochrome P450 family 4 subfamily Z (CYP4Z, K07429): human CYP4Z1
cytochrome P450 family 2 subfamily S1 (CYP2S1, K07420): human CYP2S1
cytochrome P450 family 2 subfamily J (CYP2J, K07418): human CYP2J2
cytochrome P450 family 4 subfamily F (CYP4F, K00490): human CYP4F8, CYP4F22, CYP4F3, CYP4F11, CYP4F2
cytochrome P450 family 1 subfamily A2 (CYP1A2, K07409): human CYP1A2
cytochrome P450 family 1 subfamily A1 (CYP1A1, K07408): human CYP1A1
cytochrome P450 family 4 subfamily F11 (CYP4F11, K17729): human CYP4F11
cytochrome P450 family 2 subfamily A (CYP2A, K07411): human CYP2A6, CYP2A7, CYP2A13
cytochrome P450 family 4 subfamily F8 (CYP4F8, K17728): human CYP4F8
cytochrome P450 family 2 subfamily A13 (CYP2A13, K17685): human CYP2A13
cytochrome P450 family 4 subfamily B1 (CYP4B1, K07426): human CYP4B1
cytochrome P450 family 2 subfamily C (CYP2C, K07413): human CYP2C19, CYP2C8, CYP2C9, CYP2C18
cytochrome P450 family 2 subfamily C18 (CYP2C18, K17720): human CYP2C18
cytochrome P450 family 1 subfamily B1 (CYP1B1, K07410): human CYP1B1
cytochrome P450 family 2 subfamily D6 (CYP2D6, K17712): human 107987478, CYP2D6, CYP2D7
cytochrome P450 family 4 subfamily A11 (CYP4A11, K17687): human CYP4A11, CYP4A22

History
EC 1.14.14.1 created 1961 as EC 1.99.1.1, transferred 1965 to EC 1.14.1.1, transferred 1972 to EC 1.14.14.1 (EC 1.14.14.2 created 1972, incorporated 1976, EC 1.14.99.8 created 1972, incorporated 1984), modified 2015

References
BOOTH J and BOYLAND E. The biochemistry of aromatic amines.  III.  Enzymic hydroxylation by rat-liver microsomes. Biochem J 66:73-8 (1957) PMID:13426111
Fujita T and Mannering GJ. Differences in soluble P-450 hemoproteins from livers of rats treated with phenobarbital and 3-methylcholanthrene. Chem Biol Interact 3:264-5 (1971) PMID:5132997
Haugen DA and Coon MJ. Properties of electrophoretically homogeneous phenobarbital-inducible and beta-naphthoflavone-inducible forms of liver microsomal cytochrome P-450. J Biol Chem 251:7929-39 (1976) PMID:187601
Imaoka S et al. Aminopyrine metabolism by multiple forms of cytochrome P-450 from rat liver microsomes: simultaneous quantitation of four aminopyrine metabolites by high-performance liquid chromatography. Arch Biochem Biophys 265:159-70 (1988) PMID:3415241
Johnson EF et al. Characterization of three forms of rabbit microsomal cytochrome P-450 by peptide mapping utilizing limited proteolysis in sodium dodecyl sulfate and analysis by gel electrophoresis. Arch Biochem Biophys 192:282-9 (1979) PMID:434823
Kupfer D et al. Effect of inducers and inhibitors of monooxygenase on the hydroxylation of prostaglandins in the guinea pig. Evidence for several monooxygenases catalyzing omega- and omega-1-hydroxylation. J Biol Chem 254:10405-14 (1979) PMID:489601
Lang MA et al. Genetic evidence for many unique liver microsomal P-450-mediated monooxygenase activities in heterogeneic stock mice. J Biol Chem 256:12068-75 (1981) PMID:7298645
Lang MA and Nebert DW. Structural gene products of the Ah locus. Evidence for many unique P-450-mediated monooxygenase activities reconstituted from 3-methylcholanthrene-treated C57BL/6N mouse liver microsomes. J Biol Chem 256:12058-67 (1981) PMID:7298644
Leo MA et al. Metabolism of retinol and retinoic acid by human liver cytochrome P450IIC8. Arch Biochem Biophys 269:305-12 (1989) PMID:2916844
Lu AY et al. Reconstituted liver microsomal enzyme system that hydroxylates drugs, other foreign compounds, and endogenous substrates. II. Role of the cytochrome P-450 and P-448 fractions in drug and steroid hydroxylations. J Biol Chem 247:1727-34 (1972) PMID:4401153
MITOMA C et al. Enzymatic hydroxylation of aromatic compounds. Arch Biochem Biophys 61:431-41 (1956) PMID:13314626
Mitoma C and Udenfriend S. Aryl-4-hydroxylase. Methods Enzymol 5:816-819 (1962)
Napoli JL et al. Identification of 25,26-dihydroxyvitamin D3 as a rat renal 25-hydroxyvitamin D3 metabolite. Biochemistry 20:5865-71 (1981) PMID:7295706
Nebert DW and Gelboin HV. Substrate-inducible microsomal aryl hydroxylase in mammalian cell culture. I. Assay and properties of induced enzyme. J Biol Chem 243:6242-9 (1968) PMID:4387094
Suhara K et al. Aromatase and nonaromatizing 10-demethylase activity of adrenal cortex mitochondrial P-450(11)beta. Arch Biochem Biophys 267:31-7 (1988) PMID:3264134
Theoharides AD and Kupfer D. Evidence for different hepatic microsomal monooxygenases catalyzing omega- and (omega-1)-hydroxylations of prostaglandins E1 and E2. Effects of inducers of monooxygenase on the kinetic constants of prostaglandin hydroxylation. J Biol Chem 256:2168-75 (1981) PMID:7462235
Thomas PE et al. Immunochemical evidence for six forms of rat liver cytochrome P450 obtained using antibodies against purified rat liver cytochromes P450 and P448. Mol Pharmacol 12:746-58 (1976) PMID:825720
